Reaction: di-trans,octa-cis-undecaprenyl diphosphate (MNXM1364683) + H(+) (MNXM1) + a [protein]-N4-heptasaccharide-L-asparagine (MNXM97679) = (N-acetylgalactosaminyl)2-(glucosaminyl)N-acetylgalactosaminyl-(N-acetylgalactosaminyl)2- N,N'-diacetylbacillosaminyl-diphospho-di-trans,octa-cis-undecaprenol (MNXM1368561) + L-asparagine residue (MNXM7711)
Mass and charge balanced.

The same reaction in each source database:
- ModelSEED: (N-acetylgalactosaminyl)2-(glucosaminyl)N-acetylgalactosaminyl-(N-acetylgalactosaminyl)2- N,N'-diacetylbacillosaminyl-diphospho-di-trans,octa-cis-undecaprenol + Protein-L-Asparagine = Bactoprenyl diphosphate + Protein-heptasaccharide-L-asn

Names: oligosaccharide transferase to N-glycosylate proteins; RXN-13280.c; a [protein]-N4-heptasaccharide-L-asparagine synthase
EC numbers: 2.4.1.-
Source identifiers: ModelSEED rxn23537
MetaNetX MNXR176655
